MNXR168082: reaction in the MetaNetX namespace

Reaction: tetradecanoyl-[ACP] (MNXM1091258) + carboxyacetyl-[acyl-carrier protein] (MNXM731937) = 3-oxohexadecanoyl-[ACP] (MNXM1091259) + holo-[ACP] (MNXM1091285) + CO2 (MNXM13)
Not balanced or not checked.
Compounds:
- tetradecanoyl-[ACP] (MNXM1091258; rheaG:9648)
- carboxyacetyl-[acyl-carrier protein] (MNXM731937; chebi:17330), C3H3O3S*, charge 0, SMILES [*]SC(=O)CC(=O)O
- 3-oxohexadecanoyl-[ACP] (MNXM1091259; rheaG:9649)
- holo-[ACP] (MNXM1091285; rheaG:9685)
- CO2 (MNXM13; chebi:16526), CO2, charge 0, SMILES O=C=O

The same reaction in each source database:
- Rhea 41900: tetradecanoyl-[ACP] + malonyl-[ACP] + H(+) = 3-oxohexadecanoyl-[ACP] + holo-[ACP] + CO2
